Regulon: HomR regulon
Species: Streptococcus gallolyticus UCN34
Database: RegPrecise 3
Biological process: Methionine metabolism; Cysteine metabolism
Effector: O-acetyl-L-serine
Regulator family: LysR
Regulator locus tag: GALLO_1277
Regulog: HomR - Streptococcaceae
Regulator type: Transcription factor
Regulation mode: activator
Size: 10 genes in 4 operons
Method: comparative genomics reconstruction; positions are relative to the first gene's start codon

Regulated operons:
- metE-metH. Site: GTTATAGTTAAAAACTATAAT at -172 (score 5.2). Genes: metE (GALLO_1316): 5-methyltetrahydropteroyltriglutamate--homocysteine methyltransferase (EC 2.1.1.14); metH (GALLO_1315): 5,10-methylenetetrahydrofolate reductase (EC 1.5.1.20).
- GALLO_1277. Site: GTTATAAAAAAATCTTATCAC at -113 (score 5.7). Genes: GALLO_1277: Homocysteine biosynthesis transcriptional regulator HomR, LysR family.
- tcyD-tcyE-tcyF-tcyG-tcyH. Site: GCTATAAGCAAATCTTATGGC at -104 (score 5.6). Genes: tcyD (GALLO_1275): Predicted uroporphyrinogen-III decarboxylase; tcyE (GALLO_1274): Predicted cysteine ABC transporter, substrate-binding protein; tcyF (GALLO_1273): Predicted cysteine ABC transporter, permease protein 1; tcyG (GALLO_1272): Predicted cysteine ABC transporter, permease protein 2; tcyH (GALLO_1271): Predicted cysteine ABC transporter, ATP-binding protein.
- metB-metC. Site: GTTATAGTTTTTACTTATAGC at -142 (score 5.9). Genes: metB (GALLO_1768): Cystathionine gamma-synthase (EC 2.5.1.48); metC (GALLO_1767): L-cysteine desulfhydrase.
